# PRKDC (protein kinase, DNA-activated, catalytic subunit)

Organism: Homo sapiens
Source: iPTMnet

Substrates (phosphorylation sites) (33):
- AKT1 (AKT serine/threonine kinase 1): S473 (neXtProt); T308 (neXtProt); S473 (SIGNOR); PMID 15678105, 19144640, 18439899
- AKT2 (AKT serine/threonine kinase 2): S474 (neXtProt); T309 (neXtProt); PMID 15678105
- ASF1A (anti-silencing function 1A histone chaperone): S192 (UniProt); PMID 20016786
- CASP2 (caspase 2): S139 (SIGNOR); PMID 19203584
- CHEK2 (checkpoint kinase 2): T68 (SIGNOR); PMID 15668230
- DCLRE1C (DNA cross-link repair 1C): S503 (neXtProt); S516 (neXtProt); S534 (neXtProt); S538 (neXtProt); S548 (neXtProt); S553 (neXtProt); S645 (neXtProt); S503 (SIGNOR); S516 (SIGNOR); S645 (SIGNOR); PMID 1660029, 16874298, 16600297
- FH (fumarate hydratase): T236 (UniProt); PMID 26237645
- H2AX (H2A.X variant histone): S140 (UniProt); PMID 10477747
- HNRNPU (heterogeneous nuclear ribonucleoprotein U): S59 (SIGNOR); PMID 19351595
- HSP90AA1 (heat shock protein 90 alpha family class A member 1): T5 (HPRD); T7 (HPRD); T127 (HPRD); T129 (HPRD); T5 (SIGNOR); T7 (SIGNOR); T5 (UniProt); T7 (UniProt); PMID 2507541
- IRF3 (interferon regulatory factor 3): T135 (SIGNOR); PMID 11867762
- JUN (Jun proto-oncogene, AP-1 transcription factor subunit): S249 (HPRD); S249 (neXtProt); PMID 1516134, 19413330, 8464713
- LIG4 (DNA ligase 4): T650 (HPRD); S668 (SIGNOR); S672 (SIGNOR); T650 (SIGNOR); PMID 15194694
- MCC (MCC regulator of Wnt signaling pathway): S118 (SIGNOR); S120 (SIGNOR); PMID 21779472
- NHEJ1 (non-homologous end joining factor 1): S245 (SIGNOR); S132 (UniProt); S203 (UniProt); S245 (UniProt); S251 (UniProt); PMID 18644470
- NR3C1 (nuclear receptor subfamily 3 group C member 1): S508 (HPRD); S509 (HPRD); PMID 9038175
- NR4A2 (nuclear receptor subfamily 4 group A member 2): S337 (neXtProt); PMID 21979916
- PARP1 (poly(ADP-ribose) polymerase 1): T594 (UniProt); PMID 35460603
- PNKP (polynucleotide kinase 3'-phosphatase): S114 (SIGNOR); S126 (SIGNOR); PMID 21824916
- PNPT1 (polyribonucleotide nucleotidyltransferase 1): S776 (neXtProt); S776 (SIGNOR); PMID 22815474
- POU2F1 (POU class 2 homeobox 1): S232 (SIGNOR); T226 (SIGNOR); PMID 9368058
- PRKDC (protein kinase, DNA-activated, catalytic subunit): S2612 (HPRD); S2624 (HPRD); S3205 (HPRD); T2609 (HPRD); T2620 (HPRD); T2638 (HPRD); T2647 (HPRD); S2023 (neXtProt); S2029 (neXtProt); S2041 (neXtProt); S2053 (neXtProt); S2056 (neXtProt); T1006 (neXtProt); T2609 (neXtProt); T3950 (neXtProt); T946 (neXtProt); S2056 (SIGNOR); S2612 (SIGNOR); S3205 (SIGNOR); T2609 (SIGNOR); T2638 (SIGNOR); T2647 (SIGNOR); T3950 (SIGNOR); S2056 (UniProt); S2612 (UniProt); T2609 (UniProt); T2638 (UniProt); T2647 (UniProt); PMID 12186630, 16565220, 18077418, 19415658, 19651622, 15302935, 18452278, 18669648, 18691976, 20068231, 16314509, 21300785 and 4 more
- RPA2 (replication protein A2): S11 (HPRD); S12 (HPRD); S13 (HPRD); S33 (HPRD); S4 (HPRD); S8 (HPRD); T21 (HPRD); S12 (RLIMS-P); T21 (SIGNOR); S33 (UniProt); S4 (UniProt); S8 (UniProt); T21 (UniProt); PMID 18669648, 9295339, 22977173, 14872059, 26474068, 21731742, 21558276
- SRF (serum response factor): S435 (HPRD); S446 (HPRD); S435 (neXtProt); S446 (neXtProt); PMID 8407951
- STK11 (serine/threonine kinase 11): T363 (neXtProt); PMID 12234250
- TDP1 (tyrosyl-DNA phosphodiesterase 1): S81 (SIGNOR); PMID 19851285
- TP53 (tumor protein p53): S15 (HPRD); S20 (HPRD); S33 (HPRD); S37 (HPRD); T18 (HPRD); S15 (SIGNOR); PMID 10673501, 11551930, 11709713, 9765199, 10747897, 10951572, 11883897, 9363941
- WRN (WRN RecQ like helicase): S440 (SIGNOR); S467 (SIGNOR); PMID 24429382
- XPA (XPA, DNA damage recognition and repair factor): S173 (HPRD); S196 (HPRD); PMID 16540648
- XRCC1 (X-ray repair cross complementing 1): S371 (UniProt); PMID 16397295
- XRCC4 (X-ray repair cross complementing 4): S193 (UniProt); S260 (UniProt); S303 (UniProt); S304 (UniProt); S315 (UniProt); S320 (UniProt); S327 (UniProt); S328 (UniProt); S53 (UniProt); T323 (UniProt); PMID 14599745, 23186163
- XRCC5 (X-ray repair cross complementing 5): S577 (neXtProt); S580 (neXtProt); T715 (neXtProt); S577 (UniProt); S579 (UniProt); S580 (UniProt); T715 (UniProt); PMID 10026262
- XRCC6 (X-ray repair cross complementing 6): S51 (neXtProt); S6 (neXtProt); S51 (UniProt); S6 (UniProt); PMID 10026262, 9362500
